ERF2/ZDHHC9
Organism: Homo sapiens
Source: UniProt family, subfamily

Members (5):
1. ZDHHC14, ZDHHC18, ZDHHC5, ZDHHC8, ZDHHC9